Reaction: Acceptor + Stearoyl-CoA <-> Reduced acceptor + trans-2-Octadecenoyl-CoA (SABIO-RK)

Bos taurus: long-chain-acyl-CoA dehydrogenase (EC 1.3.8.8). Source: Purification and Properties of Acyl Coenzyme A Dehydrogenases from Bovine Liver. Formation of 2-trans,4-cis-decadienoyl Coenzyme A (PMID 6546382).
  Stearoyl-CoA + Acceptor => trans-2-Octadecenoyl-CoA + Reduced acceptor; tissue liver; pH 8, 30 °C; Km(Stearoyl-CoA) 0.00029 M, concentration(Stearoyl-CoA) 0.0001 to 0.01 M, Vmax 0.000125 katal g^-1
Bos taurus: long-chain-acyl-CoA dehydrogenase (EC 1.3.8.8), ACADM (Q3SZB4). Source: Purification and Properties of Acyl Coenzyme A Dehydrogenases from Bovine Liver. Formation of 2-trans,4-cis-decadienoyl Coenzyme A (PMID 6546382).
  Acceptor + Stearoyl-CoA => Reduced acceptor + trans-2-Octadecenoyl-CoA; tissue liver; pH 8, 30 °C; Km(Stearoyl-CoA) 1.16e-05 M, concentration(Stearoyl-CoA) 1e-06 to 0.0001 M, Vmax 1e-06 katal g^-1